C24-CoA (cpd16798) in ModelSEED biochemistry

Formed in:
- ATP + CoA + H+ + C24-acid <=> PPi + AMP + C24-CoA (rxn12945)
- NADPH + H+ + trans-2-C24-CoA <=> NADP + C24-CoA (rxn13104)
Consumed in:
- H+ + Malonyl-CoA + C24-CoA <=> CoA + CO2 + 3-keto-C26-CoA (rxn12906)
- C24-CoA [outside] <=> C24-acid [inside] (rxn13161)